CPT1C, carnitine palmitoyltransferase 1C (Homo sapiens)
=======================================================

Lipid-related gene in the LIPID MAPS Proteome Database (LMP002438). Gene ID 126129. UniProt Q8TCG5.

Synonyms: CATL1; CPT1-B; CPT1P; CPTI-B; CPTIC
Map Location: 19q13.33
EC Number: 2.3.1.21
Summary: This gene encodes a member of the carnitine/choline acetyltransferase family. The encoded protein regulates the beta-oxidation and transport of long-chain fatty acids into mitochondria, and may play a role in the regulation of feeding behavior and whole-body energy homeostasis. Alternatively spliced transcript variants encoding multiple protein isoforms have been observed for this gene. [provided by RefSeq, Dec 2010]
Catalytic Activity: Palmitoyl-CoA + L-carnitine = CoA + L- palmitoylcarnitine.
Pathway: Lipid metabolism; fatty acid beta-oxidation.
Similarity: Belongs to the carnitine/choline acetyltransferase family.
Subcellular Location: Mitochondrion outer membrane ; Multi-pass membrane protein . Cell junction, synapse .
Subunit: Peripherally associated with AMPAR complex. AMPAR complex consists of an inner core made of 4 pore-forming GluA/GRIA proteins (GRIA1, GRIA2, GRIA3 and GRIA4) and 4 major auxiliary subunits arranged in a twofold symmetry. One of the two pairs of distinct binding sites is occupied either by CNIH2, CNIH3 or CACNG2, CACNG3. The other harbors CACNG2, CACNG3, CACNG4, CACNG8 or GSG1L. This inner core of AMPAR complex is complemented by outer core constituents binding directly to the GluA/GRIA proteins at sites distinct from the interaction sites of the inner core constituents. Outer core constituents include at least PRRT1, PRRT2, CKAMP44/SHISA9, FRRS1L and NRN1. The proteins of the inner and outer core serve as a platform for other, more peripherally associated AMPAR constituents, including CPT1C. Alone or in combination, these auxiliary subunits control the gating and pharmacology of the AMPAR complex and profoundly impact their biogenesis and protein processing (By similarity).
Tissue Specificity: Expressed predominantly in brain and testis.
KEGG pathways: Adipocytokine signaling pathway; AMPK signaling pathway; PPAR signaling pathway
GO function: carnitine O-palmitoyltransferase activity (IEA)
GO process: carnitine metabolic process (IEA); fatty acid beta-oxidation (IEA)
GO component: alpha-amino-3-hydroxy-5-methyl-4-isoxazolepropionic acid selective glutamate receptor complex (IEA); cell junction (IEA); endoplasmic reticulum membrane (IEA); mitochondrial outer membrane (IEA); synapse (IEA)
Domains: Acyltransferase ChoActase/COT/CPT